Candidate Homo sapiens genes, from OCR of the figure and alias matching: IL2RA, IL2RB, JAK1, JAK3, GRB2, RAF1, TF

Caption: The interleukin (IL)-2 signaling pathway. Activation of Janus kinase (JAK)/signal transducers and activators of transcription (STAT), mitogen-activated protein kinase (MAPK), and phosphatidylinositol 3-kinase (PI3K) pathways by γ chain (γc) family cytokines. As indicated in the text, IL-7 was reported to not activate the MAPK pathway. TF, Transcription factor.
Paper: The Common Cytokine Receptor γ Chain Family of Cytokines. Jian-Xin Lin, et al. Cold Spring Harb Perspect Biol. 2018 Sep;10(9):a028449. PMC6120701, F3
Pathway figure: Interleukin (IL)-2 signaling pathway
